Extracellular exchange in Mus musculus
Subsystem of iMM1415, a genome-scale metabolic model of Mus musculus. It holds 415 reactions.

Boundary reactions, extracellular space, leaves the system: 5-Formyltetrahydrofolate; 5homeprazole c; 3,4-Dihydroxyphenylethyleneglycol; 5-Hydroxy-L-tryptophan; 3,4-Dihydroxy-L-phenylalanine; 3',5'-Cyclic GMP; L-3-Amino-isobutanoate; D-3-Amino-isobutanoate; 3-Methylimidazoleacetic acid; 4-Aminobutanoate; 4hdebrisoquine c; Acetaldehyde; 4-Hydroxyphenylacetate; Acetone; Type IIIA glycolipid; Type IIIAb; 4-Methylpentanal; N-Acetyl-D-glucosamine; Acetylcholine; Sialyl (1,3) sialyl (2,6) galactosylgloboside (homo sapiens); Sialyl (2,3) sialyl (2,6) galactosylgloboside (homo sapiens); 4mtolbutamide c; 3',8'-LD1; Disialyl galactosylgloboside (homo sapiens); VI3NeuAc-nLc6Cer; 4-Nitrophenol; Adenine; Adenosine; ADP C10H12N5O10P2; ADPribose 2'-phosphate; ADPribose C15H21N5O14P2; Adrenic acid; Adrenaline; Aflatoxin c; Etiocholan-3alpha-ol-17-one 3-glucuronide; 1-alkyl 2-lysoglycerol 3-phosphocholine; 2-Oxoglutarate; Beta-Alanine; 4-Nitrophenyl sulfate; D-Alanine; L-Alanine; Aldstrn c; AMP C10H12N5O7P; 4-Pyridoxate; Andrstrn c; Androsterone glucuronide; 5alpha-Dihydrotestosterone; Antipyrene c; 5alpha-Dihydrotestosterone glucuronide; 5alpha-Dihydrotestosterone sulfate; Alpha-Pinene-oxide; (+)-alpha-Pinene; Pentaglutamyl folate (DHF); 20alpha-Hydroxyprogesterone; Aquacob(III)alamin; 5-Methyltetrahydrofolate; L-Arabinose; Arachidic acid; Arachidonic acid; Pentaglutamyl folate (THF); L-Ascorbate; L-Asparagine; D-Aspartate; Haxglutamyl folate (DHF); L-Aspartate; 10-Formyltetrahydrofolate; 10-formyltetrahydrofolate-[Glu](5); 6 beta hydroxy testosterone; ATP C10H12N5O13P3; Alpha-Tocopherol; Alpha-Tocotrienol; 10-formyltetrahydrofolate-[Glu](6); 10-formyltetrahydrofolate-[Glu](7); Fatty acid 11-cis-retinol; (R)-3-Hydroxybutanoate; Hexaglutamyl folate (THF); 13-cis-retinoyl glucuronide; 1 acyl phosphoglycerol; 1 Methylnicotinamide C7H9N2O; Heptaglutamyl folate (DHF); 24R,25-Dihyoxyvitamin D2; 24R,25-Dihydroxyvitamin D3; Heptaglutamyl folate (THF); 2,4 dihydroxy nitrophenol; Fatty acid 9-cis-retinol; 25-Hydroxyvitamin D2; 25-Hydroxyvitamin D3; Bilirubin beta-diglucuronide; Bilirubin monoglucuronide; Bilirubin cytosol; Clupanodonic acid; Biocyt c; L Cystine C6H12N2O4S2; 2 Hydroxybutyrate C4H7O3; 2-Methylcitrate; Rtotal c; R total 2 position; R total 3 position; Chondroitin sulfate E (GalNAc4,6diS-GlcA) proteoglycan; Tyr-194 of apo-glycogenin protein (primer for glycogen synthesis); Biotin; L Arabinitol C5H12O5; Butyrate (n-C4:0); Beta-Tocopherol; Hydrogen cyanide; L-Cysteine; Acetate; Cytidine; Deoxyadenosine; 5'-Deoxyadenosine; Diacylglycerol (homo sapiens); Benzoate; CAMP C10H11N5O6P; Beta-Carotene; Acetoacetate; (-)-trans-carveol; Calcitroic acid (D3); Docosa-4,7,10,13,16-pentaenoic acid (n-6); GQ1b (homo sapiens); Deoxycytidine; Debrisoquine c; Chenodeoxyglycocholate; Deoxyguanosine; Dehydroascorbate; Cys Gly C5H10N2O3S; Choline C5H14NO; Cholate c; Chsterol c; Chtn c; Citrate; CMP C9H12N3O8P; Coumarin; 2H-1-Benzopyran-2-one; Creatine cytosol; Ceramide 1-phosphate; L-Carnitine; Crtsl c; Corticosterone; Cervonic acid, C22:6 n-3; Cytosine; Dehydroepiandrosterone sulfate; 7,8-Dihydrofolate; Digalactosylceramidesulfate; Deoxyinosine; Dihomo-gamma-linolenic acid (n-6); Dmantipyrine c; 2,6 dimethylheptanoyl carnitine; Dopamine; Chondroitin sulfate A (GalNAc4S-GlcA) proteoglycan; Chondroitin sulfate B / dermatan sulfate (IdoA2S-GalNAc4S) proteoglycan; Chondroitin sulfate C (GalNAc6S-GlcA) proteoglycan.

Boundary reactions, extracellular space, leaves the system: Chondroitin sulfate D (GlcNAc6S-GlcA2S) proteoglycan; Dopamine 3-O-sulfate; GQ1balpha (homo sapiens); 9-O-Acetylated GD3 (homo sapiens); Guanosine; 9-O-Acetylated GT3 (homo sapiens); Octadecanoate (n-C18:0); Octadecenoate (n-C18:1); Octanoate (n-C8:0); Deoxyribose C5H10O4; Deoxyuridine; 8,9 epxoy aflatoxin B1; Ebastine c; Hydroxylated ebastine; Eicosatetranoic acid; Hydroxide ion HO; Omeprazole c; GT1a (homo sapiens); Naphthalene epoxide; Ornithine; Elaidic acid; Estradiol c; 17beta-estradiol 3-glucosiduronic acid; 16-Glucuronide-estriol; Oxidized glutathione; Estrone 3-glucosiduronic acid; Estrone 3-sulfate; Reduced glutathione; Ethanol; Oxalate; 1-alkyl 2-acteylglycerol 3-phosphocholine (homo sapiens); Phosphatidylcholine (homo sapiens); Phosphatidylethanolamine (homo sapiens); Peptidyl-L-lysine; Perillyl alcohol; Folate; Formate; Phosphatidylglycerol (homo sapiens); GTP C10H12N5O14P3; Alpha-N-Phenylacetyl-L-glutamine; Protoheme C34H30FeN4O4; Phylloquinone; D-Fructose; L-Fucose; III3Fuc-nLc6Cer; Lea glycolipid; Phytanic acid; Guanine; (R)-Pantothenate; (Gal)2 (GalNAc)1 (Glc)1 (GlcNAc)1 (LFuc)2 (Cer)1; IV3-a-NeuAc,III3-a-Fuc-nLc4Cer; IV3-a-Neu5Ac,III4-a-Fuc-Lc4Cer; Propionate (n-C3:0); Prgstrn c; Ley glycolipid; D-Proline; L-Proline; V3Fuc,III3Fuc-nLc6Cer; (Gal)4 (Glc)1 (GlcNAc)3 (LFuc)3 (Cer)1; (Gal)3 (Glc)1 (GlcNAc)2 (LFuc)3 (Cer)1; Prostaglandin D2; Prostaglandin E1; Prostaglandin E2; Prostaglandin F2alpha; Phosphatidylserine (homo sapiens); Pentadecanoate C150 C15H29O2; Pyridoxamine; Leb glycolipid; Lacto-N-fucopentaosyl III ceramide; (Gal)3 (Glc)1 (GlcNAc)1 (LFuc)2 (Cer)1; Fucosyl galactosylgloboside (homo sapiens); D-Galactose; Gal-GlcNAc-Gal globoside (homo sapiens); (Gal)3 (Glc)1 (GlcNAc)1 (LFuc)1 (Cer)1; (Gal)4 (Glc)1 (GlcNAc)2 (LFuc)1 (Cer)1; Pyridoxal; Pyridoxine; (Gal)6 (Glc)1 (GlcNAc)3 (LFuc)2 (Cer)1; Hydrogen peroxide; Gal-Gal-Gal-Gal-Gal-Glc-Cer (homo sapiens); D-Glucosamine; Hyaluronan; Globoside (homo sapiens); Glycocholate; GD1beta (homo sapiens); Pyruvate; Ribitol; Fatty acid retinol; GD1c (homo sapiens); Hyaluronan biosynthesis, precursor 1; Glycochenodeoxycholate; GDP C10H12N5O11P2; L-Glutamine; All-trans-Retinol; 9-cis-retinol; 11-cis-Retinol; Retinoate; Retinoyl glucuronide; L-Glutamate; 5 L Glutamyl L alanine C8H13N2O5; Glycine; Glycine betaine; D-Ribose; (S)-Glycerate; Glycogen, structure 2 (glycogenin-1,6-{7[1,4-Glc], 4[1,4-Glc]}); Glycogen, structure 4 (glycogenin-1,6-{2[1,4-Glc], [1,4-Glc]}); Riboflavin C17H20N4O6; Umbelliferone; 7-Hydroxy-2H-1-Benzopyran-2-one; Glycogen, structure 5 (glycogenin-2[1,4-Glc]); GMP C10H12N5O8P; GP1c (homo sapiens); GP1c alpha (homo sapiens); PA6; Hexadecenoate (n-C16:1); De-Fuc form of PA6; Sarcosine C3H7NO2; 4,17 dihydroxy estradiol; D-Serine; Thymidine C10H14N2O5; L-Serine; Hexacosanoate n C260 C26H51O2; Sl L c; L-Thyroxine; Timnodonic acid C20:5, n-3; Sphingosylphosphorylcholine (homo sapiens); Sphinganine 1 phosphate C18H39NO5P; Sphingosine 1-phosphate; Serotonin; Tolbutamide c; Trehalose; Triiodothyronine; Triiodothyronine sulfate; Starch, structure 1 (1,6-{7[1,4-Glc], 4[1,4-Glc]}); Starch, structure 2 (1,6-{2[1,4-Glc], [1,4-Glc]}); Histamine extracellular; Stearidonic acid C18:4, n-3; Succinate; Tststerone c; Testosterone 3-glucosiduronic acid; Sucrose C12H22O11; Tststerones c; L-Homoserine; Thiosulfate; Triacylglycerol (homo sapiens); Heptadecanoate C170 C17H33O2; D-Tagatose; Tetradecanoate (n-C14:0); Thromboxane A2; Taurine C2H7NO3S; Heparan sulfate proteoglycan.

Boundary reactions, extracellular space, leaves the system: Paclitaxel; Taurocholic acid C26H45NO7S; Tyramine O-sulfate; L-Tyrosine; UDP C9H11N2O12P2; Thiocyanate; Taurochenodeoxycholate; Hydroxylated taxol; Tetracosahexaenoic acid, n-3; UMP C9H11N2O9P; Uracil; Hypoxanthine; Tetracosapentaenoic acid, n-3; Tetracosapentaenoic acid, n-6; Tetracosatetraenoic acid n-6; 5,6,7,8-Tetrahydrofolate; Thiamin; Urate C5H4N4O3; Urea CH4N2O; Uridine; UTP C9H11N2O15P3; Thiamin monophosphate; Thiamin triphosphate C12H16N4O10P3S; Vaccenic acid; Vitamin D2; ergocalciferol; IDP C10H11N4O11P2; Thymine C5H6N2O2; Calciol; (+)-Vitamin D3; Omega hydroxy dodecanoate (n-C12:0); Omega hydroxy hexadecanoate (n-C16:0); W hydroxy testosterone; 19-Hydroxytestosterone; Omega hydroxy tetradecanoate (n-C14:0); IMP C10H11N4O8P; Cholesterol ester (from FULLR2); Myo-Inositol; Cholesterol ester; 7-alpha,24(S)-Dihydroxycholesterol; Inosine; 7-alpha,25-Dihydroxycholesterol; 7-alpha,27-Dihydroxycholesterol; D-Xylose; Keratan sulfate I; Xylitol C5H12O5; Gamma-Tocopherol; Keratan sulfate I, degradation product 1; Keratan sulfate II (core 2-linked); Keratan sulfate II (core 4-linked); D-Lactate; L-Lactate; Lactose C12H22O11; Leukotriene A4 cytosol; Leukotriene B4(1-); Leukotriene C4 ER; Leukotriene D4 ER; Leukotriene E4 cytosol; Leukotriene F4 cytosol; Lignoceric acid; Limnen c; Lipoate; Linoelaidic acid (all trans C18:2); Alpha-Linolenic acid, C18:3, n-3; Gamma-linolenic acid; Lysophosphatidylcholine (homo sapiens); Monoacylglycerol 2 (homo sapiens); Maltose C12H22O11; Maltotriose C18H32O16; D-Mannose; Methanol; Metanephrine; 3-mercaptolactate-cysteine disulfide; Methylglyoxal; N-Acetyl-beta-D-glucosaminyl-1,2-alpha-D-mannosyl-1,3-(N-acetyl-beta-D-glucosaminyl-1,2-alpha-D-mannosyl-1,6)-(N-acetyl-beta-D-glucosaminyl-1,4)-beta-D-mannosyl-1,4-N-acetyl-beta-D-glucosaminyl-R; Nicotinate; Nicotinamide adenine dinucleotide; Nicotinamide adenine dinucleotide phosphate; Nicotinamide; Nifedipine c; Nitric oxide; Naphthalene; Norepinephrine; Sulfate derivative of norepinephrine; Nervonic acid; Superoxide anion.

Boundary reactions, extracellular space, both ways: L-Arginine; Calcium; Chloride; Carbon monoxide; CO2; Fe2+; Iron (Fe3+); L-Phenylalanine; Phosphate; H+; H2O; D-Glucose; Bicarbonate; Glycerol; Hexadecanoate (n-C16:0); Selenate; Sulfate; L-Histidine; L-Tryptophan; I c; L-Valine; L-Threonine; L-Isoleucine; Potassium; L-Leucine; Linoleic acid (all cis C18:2) n-6; L-Lysine; L-Methionine; Sodium; Ammonium; O2.

Boundary reactions, extracellular space, enters the system: Linoleic acid (all cis C18:2) n-6.